ARF1: pathway-derived functional interactions
Reactome functional interaction network. Organism: Homo sapiens.

- ARF1 acts on [activation] PIK3CA, PIK3R1, PIP5K1A, PLD2.
- ARF1 acts on [catalysis] HTT.
- ARF1 acts on and is inhibited (-) by [activation, inhibition, same complex, shared input] ARFIP2.
- ARF1 inhibits (-) [inhibition, same complex, shared input] CLTA, CLTB, COPA.
- ARF1 inhibits (-) and is acted on by [activation, inhibition] ASAP1, KDELR1.
- ARF1 is acted on by [activation, same complex, shared input] ARFGAP1, CYTH1, CYTH2, CYTH3.
- ARF1 is acted on by [activation] ARF6, KDR, VEGFA.
- ARF1 is acted on by [catalysis, same complex, shared input] GBF1.
- ARF1 is functionally linked, without direction, to [same complex, same reaction, shared input] GGA3.
- ARF1 is functionally linked, without direction, to [same complex, shared input] AP1B1, AP1G1, AP1M1, AP1M2, AP1S1, AP1S2, AP1S3, ARRB1, CD4, CD74, CLTC, CYTH4, DNM2, GOSR2, HLA-DPA1, HLA-DPB1, HLA-DQA1, HLA-DQA2, HLA-DQB1, HLA-DQB2, HLA-DRA, HLA-DRB1, HLA-DRB3, HLA-DRB4, HLA-DRB5, PI4KB, PLEKHA3, PLEKHA8, TRIP11, USO1.
- ARF1 is functionally linked, without direction, to [shared input] RAC1, SH3GL2.